Caption: Thiamin biosynthesis in plants. Comprehensive schematic representation of thiamin biosynthesis in planta (adapted from ; ). Synthesis of pyrimidine and thiazole moieties as well as their condensation occurs in plastids. Biosynthesis pathway is shown in blue, enzymes in black. Transport across membranes is proposed to be carrier-mediated (barrels), of which the identified mitochondrial TPP carrier is indicated (red barrel; ). The chemical structure of thiamin is depicted, which can be pyrophosphorylated by the action of TPK on its free hydroxyl group. End-product feedback via sensing of TPP levels by the riboswitch residing on the 3′-UTR of THIC (pre-mRNA) in the nucleus is shown in red. Products: Gly, glycine; NAD+, nicotinamide adenine dinucleotide; Enzymes: THIC, HMP-P synthase; THI1, HET-P synthase; TH1, HMP-P kinase/TMP pyrophosphorylase; TPK; TH2, TMP phosphatase.
Paper: Metabolic engineering provides insight into the regulation of thiamin biosynthesis in plants. Simon Strobbe, et al. Plant Physiol. 2021 Aug;186(4):1832-1847. PMC8331165, F1
Pathway figure: Metabolic engineering provides insight into the regulation of thiamin biosynthesis in plants
